Reaction: (E)-phenylacetaldehyde oxime (MNXM1108058) + CO2 (MNXM13) + H2O (WATER) = H(+) (MNXM1) + N,N-dihydroxy-L-phenylalanine (MNXM2695)
Mass and charge balanced.
Compounds:
- (E)-phenylacetaldehyde oxime (MNXM1108058; chebi:47793), C8H9NO, charge 0, SMILES O/N=C/CC1=CC=CC=C1
- CO2 (MNXM13; chebi:16526), CO2, charge 0, SMILES O=C=O
- H2O (WATER; mnx:WATER), H2O, charge 0, SMILES [H]O[H]
- H(+) (MNXM1; mnx:PROTON), H, charge 1, SMILES [H+]
- N,N-dihydroxy-L-phenylalanine (MNXM2695; chebi:58727), C9H10NO4, charge -1, SMILES O=C([O-])[C@H](CC1=CC=CC=C1)N(O)O

The same reaction in each source database:
- KEGG: N,N-Dihydroxy-L-phenylalanine <=> (E)-Phenylacetaldoxime + CO2 + H2O
- MetaCyc: N,N-dihydroxy-L-phenylalanine + H+ => (E)-phenylacetaldehyde oxime + CO2 + H2O
- Rhea: N,N-dihydroxy-L-phenylalanine + H(+) = (E)-phenylacetaldehyde oxime + CO2 + H2O
- ModelSEED: H+ + N,N-Dihydroxy-L-phenylalanine = H2O + CO2 + (E)-Phenylacetaldoxime

Names: N,N-dihydroxy-L-phenylalanine carboxy-lyase; L-phenylalanine,NADPH:oxygen oxidoreductase (N-hydroxylating); R09581; phenylalanine N-monooxygenase
EC numbers: 1.14.13.124 (Transferred entry: 1.14.14.40); 1.14.14.40 (phenylalanine N-monooxygenase)
Source identifiers: KEGG R09581, MetaCyc RXN-12068, Rhea 25000, ModelSEED rxn16425
MetaNetX MNXR112998
